EC 2.5.1.61, hydroxymethylbilane synthase (SABIO-RK enzyme)
Other names: porphobilinogen:(4-[2-carboxyethyl]-3-[carboxymethyl]pyrrol-2-yl)methyltransferase (hydrolysing); HMB-synthase; porphobilinogen deaminase; pre-uroporphyrinogen synthase; uroporphyrinogen I synthase; uroporphyrinogen I synthetase; uroporphyrinogen synthase; uroporphyrinogen synthetase; porphobilinogen ammonia-lyase (polymerizing); (4-[2-carboxyethyl]-3-[carboxymethyl]pyrrol-2-yl)methyltransferase (hydrolysing)
Class: Transferases > Transferring alkyl or aryl groups, other than methyl groups > Transferring alkyl or aryl groups, other than methyl groups

Reactions measured:
- H2O + 4 Porphobilinogen <-> 4 NH3 + Hydroxymethylbilane